Tetrahydrofolate interconversion in Alkaliphilus metalliredigens (strain QYMF)

Class: One-carbon metabolism

Member: Bifunctional protein FolD, gene folD (Amet_2020), UniProt A6TPR4, EC 1.5.1.5, 3.5.4.9
  (6R)-5,10-methylene-5,6,7,8-tetrahydrofolate + NADP(+) = (6R)-5,10-methenyltetrahydrofolate + NADPH [RHEA:22812]
  (6R)-5,10-methenyltetrahydrofolate + H2O = (6R)-10-formyltetrahydrofolate + H(+) [RHEA:23700]
  Evidence for the pathway: by sequence model
Member: Serine hydroxymethyltransferase, gene glyA (Amet_2365), UniProt A6TQQ1, EC 2.1.2.1
  (6R)-5,10-methylene-5,6,7,8-tetrahydrofolate + glycine + H2O = (6S)-5,6,7,8-tetrahydrofolate + L-serine [RHEA:15481]
  Cofactors: pyridoxal 5'-phosphate
  Location: Cytoplasm
  Function: Catalyzes the reversible interconversion of serine and glycine with tetrahydrofolate (THF) serving as the one-carbon carrier. This reaction serves as the major source of one-carbon groups required for the biosynthesis of purines, thymidylate, methionine, and other important biomolecules. Also exhibits THF-independent aldolase activity toward beta-hydroxyamino acids, producing glycine and aldehydes, via a retro-aldol mechanism.
  Evidence for the pathway: by sequence model
